Organism: Homo sapiens
Assembly: Homotrimer

Components:
1. COL16A1 (Collagen alpha-1(XVI) chain, UniProt Q07092), 3 copies

Evidence: biological system reconstruction evidence based on inference from background scientific knowledge used in manual assertion (ECO:0005547)
References: PMID 1916105, PMID 17876790

Complex: Collagen type XVI trimer
Complex Portal accession: CPX-1757
Also called: Type XVI collagen

Fibril-associated collagen with interrupted triple helices (FACIT) found in association with fibril-forming collagens such as type I and II, and serve to maintain the integrity of the extracellular matrix. Involved in mediating cell attachment and inducing integrin-mediated cellular reactions, such as cell spreading and alterations in cell morphology.

Properties: Triple-helices consisting of about 1000 amino acids per chain forming a coiled coil structure. Each polypeptide forms a left-handed helix in which every third residue, glycine, comes into the centre of the superhelix.

Gene Ontology: extracellular matrix structural constituent (GO:0005201); collagen type XVI trimer (GO:0005597); integrin binding (GO:0005178)